Reaction: H(+) (MNXM1) + progesterone (MNXM730474) + O2 (MNXM735438) + NADPH (MNXM738702) = NADP(+) (MNXM5) + 11Beta-Hydroxyprogesterone (MNXM744525) + H2O (WATER)
Mass and charge balanced.
Compounds:
- H(+) (MNXM1; mnx:PROTON), H, charge 1, SMILES [H+]
- progesterone (MNXM730474; chebi:17026), C21H30O2, charge 0, SMILES CC(=O)[C@H]1CC[C@H]2[C@@H]3CCC4=CC(=O)CC[C@]4(C)[C@H]3CC[C@]12C
- O2 (MNXM735438; chebi:15379), O2, charge 0, SMILES O=O
- NADPH (MNXM738702; chebi:57783), C21H26N7O17P3, charge -4, SMILES NC(=O)C1=CN([C@@H]2O[C@H](COP(=O)([O-])OP(=O)([O-])OC[C@H]3O[C@@H](N4C=NC5=C4N=CN=C5N)[C@H](OP(=O)([O-])[O-])[C@@H]3O)[C@@H](O)[C@H]2O)C=CC1
- NADP(+) (MNXM5; chebi:58349), C21H25N7O17P3, charge -3, SMILES NC(=O)C1=CC=C[N+]([C@@H]2O[C@H](COP(=O)([O-])OP(=O)([O-])OC[C@H]3O[C@@H](N4C=NC5=C4N=CN=C5N)[C@H](OP(=O)([O-])[O-])[C@@H]3O)[C@@H](O)[C@H]2O)=C1
- 11Beta-Hydroxyprogesterone (MNXM744525; biggM:M00285), C21H30O3, charge 0, SMILES CC(=O)[C@H]1CCC2C3CCC4=CC(=O)CC[C@]4(C)C3[C@@H](O)C[C@@]21C
- H2O (WATER; mnx:WATER), H2O, charge 0, SMILES [H]O[H]

The same reaction in each source database:
- BiGG: H2O H2O + Nicotinamide adenine dinucleotide phosphate + 11Beta-Hydroxyprogesterone = H+ + Nicotinamide adenine dinucleotide phosphate - reduced + O2 O2 + Prgstrn c

Names: Progesterone, Reduced Ferredoxin:Oxygen Oxidoreductase (11-Hydroxylating)

Source identifiers: BiGG HMR_1993
MetaNetX MNXR158469
